Class: transporter

Ligands:
1. Approved drug: cimetidine (inhibitor, inhibition, non-selective; pKi 3.3; human; PMID 16099839, 27506881)
2. Approved drug: desipramine (inhibitor, inhibition; pKi 4.5; human; PMID 16099839, 27506881)
3. Approved drug: dipyridamole (inhibitor, inhibition; pKi 5.9; human; PMID 24021350)
4. Approved drug: fluoxetine (inhibitor, inhibition; pKi 4.6; human; PMID 16099839, 27506881)
5. Approved drug: quinidine (inhibitor, inhibition, non-selective; pKi 4.6; human; PMID 16099839, 27506881)
6. Approved drug: quinine (inhibitor, inhibition, non-selective; pKi 4.6; human; PMID 16099839, 27506881)
7. Approved drug: verapamil (inhibitor, inhibition, non-selective; pKi 4.7; human; PMID 16099839, 27506881)
8. decynium 22 (inhibitor, inhibition; pKi 7.0; human; PMID 16099839, 27506881)
9. rhodamine123 (inhibitor, inhibition, non-selective; pKi 6.0; human; PMID 16099839, 27506881)

Target: Plasma membrane monoamine transporter
Family: SLC29 family
Genes: human SLC29A4; mouse Slc29a4; rat Slc29a4